Pathway: L-methionine biosynthesis via de novo pathway
Organism: Clavibacter michiganensis subsp. michiganensis (strain NCPPB 382)

Class: Amino-acid biosynthesis

Sub-pathway: O-acetyl-L-homoserine from L-homoserine
Step 1 of 1: Homoserine O-acetyltransferase, gene metXA (CMM_1335), UniProt A5CQM6, EC 2.3.1.31
  L-homoserine + acetyl-CoA = O-acetyl-L-homoserine + CoA [RHEA:13701]
  Location: Cytoplasm
  Function: Transfers an acetyl group from acetyl-CoA to L-homoserine, forming acetyl-L-homoserine.
  Evidence for the pathway: by sequence model
